Ortholog: FAST kinase domain-containing protein 2
KEGG ortholog K18190
Symbol: FASTKD2

Diseases
- Combined oxidative phosphorylation deficiency (H00891)
- Cytochrome c oxidase (COX) deficiency (H01368)

Functional classification
- KEGG Orthology (KO) > Brite Hierarchies > Protein families: genetic information processing > Mitochondrial biogenesis
- Mitochondrial biogenesis > Mitochondrial DNA transcription, translation, and replication factors > Mitochondrial transcription and translation factors > Other mitochondrial DNA transcription and translation factors

Genes in model organisms
- Homo sapiens (human): FASTKD2
- Mus musculus (house mouse): Fastkd2
- Rattus norvegicus (rat): Fastkd2
- Danio rerio (zebrafish): fastkd2

References
- Ghezzi D et al. FASTKD2 nonsense mutation in an infantile mitochondrial encephalomyopathy associated with cytochrome c oxidase deficiency. Am J Hum Genet 83:415-23 (2008) doi:10.1016/j.ajhg.2008.08.009
